Automatic matches of the figure's words to Homo sapiens gene names (unchecked): CASP10, MAPK1, TP53, AKT1, AKT2, CASP12, CASP14, CASP1, MAPK3, CASP4, MAPK10, CASP5, CASP3, AKT3, CASP8, CASP9, BAX, CASP2, MAPK8, MAPK9, CASP6, CASP7

Caption: It is postulated that EADs induces apoptosis in MCF-7 cells via the production of oxidative stress, p53- and p21-dependent cell cycle arrest, activation of JNK and NF-κB pathways and inactivation of AKT and ERK pathways. Regulation of these pathways eventually leads to the execution of mitochondrial-dependent and caspase-independent apoptosis.
Paper: Induction of Apoptosis in MCF-7 Cells via Oxidative Stress Generation, Mitochondria-Dependent and Caspase-Independent Pathway by Ethyl Acetate Extract of Dillenia suffruticosa and Its Chemical Profile. Yin Sim Tor, et al. PLoS One. 2015;10(6):e0127441. PMC4457850, F8
Pathway figure: Induction of Apoptosis in MCF-7 Cells via Oxidative Stress Generation, Mitochondria-Dependent and Caspase-Independent Pathway by Ethyl Acetate Extract of Dillenia suffruticosa and Its Chemical Profile
